Caption: A model shows the simplified NF-kB signaling pathway that is activated by oxidative stress. Persistent activation leads to chronic inflammation.
Paper: Toxicity of Transition Metal Oxide Nanoparticles: Recent Insights from in vitro Studies. Yue-Wern Huang, et al. Materials (Basel). 2010 Oct;3(10):4842-4859. PMC5445783, Figure 6
Pathway figure: Model shows the simplified NF-kB signaling pathway that is activated by oxidative stress
